Category: TAC
Organism: Homo sapiens
Source: CellChatDB complex, pathway

Members (6):
1. TAC1, TAC3, TAC4, TACR1, TACR2, TACR3